Glutaredoxin-1 (gene GLRX, UniProt P35754, HMDBP01692, locus 5q14); also called TTase-1, Thioltransferase-1

Organism: Homo sapiens
Type: enzyme
Location: Cytoplasm
General function: Posttranslational modification, protein turnover, chaperones
Specific function: Has a glutathione-disulfide oxidoreductase activity in the presence of NADPH and glutathione reductase. Reduces low molecular weight disulfides and proteins
Domains: Glutaredoxin (PF00462)

Associated metabolites
NADPH; Glutathione (PMID 17512091, 17460036, 17327665, 17640917, 17431186)

Gene Ontology
Function: disulfide oxidoreductase activity; catalytic activity; oxidoreductase activity; protein disulfide oxidoreductase activity; oxidoreductase activity, acting on a sulfur group of donors; electron carrier activity
Process: cellular process; cell redox homeostasis; cellular homeostasis

References
PMID 14702039, PMID 15489334, PMID 19413330, PMID 8018729, PMID 7851394, PMID 8645179, PMID 9332366, PMID 11222536, PMID 8019414, PMID 9677297, PMID 9860827